Reaction: H+ + NADPH + 4-Hydroxycinnamyl aldehyde <-> NADP+ + 3-(4-Hydroxyphenyl)propanal (SABIO-RK)

Arabidopsis thaliana: 2-alkenal reductase (EC 1.3.1.74), AER (Q39172). Source: Mechanistic and structural studies of apoform, binary, and ternary complexes of the Arabidopsis alkenal double bond reductase At5g16970 (PMID 17028190).
  - NADPH + 4-Hydroxycinnamyl aldehyde + H+ => 3-(4-Hydroxyphenyl)propanal + NADP+; recombinant; 30 °C; Km(4-Hydroxycinnamyl aldehyde) 0.00053 M, concentration(unknown compound) 0.012 to 0.032 mg/ml, kcat/Km(4-Hydroxycinnamyl aldehyde) 5360 M^-1 s^-1, concentration(4-Hydroxycinnamyl aldehyde) 0.0001 to 0.01 M, concentration(NADPH) 0.025 M, Vmax 3.24e-05 katal g^-1, kcat 2.82 s^-1